AT3G07020, sterol 3beta-glucosyltransferase (Arabidopsis thaliana)

Lipid-related gene in the LIPID MAPS Proteome Database (LMP011317). Gene ID 819887. UniProt Q9M8Z7.

Alternate names: sterol 3beta-glucosyltransferase
EC Number: 2.4.1.173
Catalytic Activity: UDP-glucose + a sterol = UDP + a sterol 3- beta-D-glucoside.
Disruption Phenotype: Reduced growth rates. {ECO:0000269 PubMed:19641030}.
Function: Involved in the biosynthesis of sterol glucosides. Catalyzes the synthesis of steryl glycosides (SGs) and acyl steryl glycosides (ASGs) which are the most abundant sterol derivatives in higher plants. Can act on several sterols like sitosterol, campesterol and stigmasterol. Both UGT80A2 and UGT80B1 are required for the normal production of SGs and ASGs in seeds. {ECO:0000269 PubMed:19641030, ECO:0000269 PubMed:21830156}.
Similarity: Belongs to the glycosyltransferase 28 family. {ECO:0000305}.
Tissue Specificity: Expressed in roots, cauline leaf epidermal cells, stomata, stamen, pollen and around the base of siliques. {ECO:0000269 PubMed:12721858, ECO:0000269 PubMed:19641030}.
GO function: beta-sitosterol UDP-glucosyltransferase activity (IDA); sterol 3-beta-glucosyltransferase activity (IDA)
GO process: lipid glycosylation (IEA); seed development (IMP); sterol biosynthetic process (IEA); sterol metabolic process (IMP)
GO component: membrane (IDA); plasma membrane (IDA)
Domains: Glycosyltransferase family 28, N-terminal domain; UDP-glucuronosyl/UDP-glucosyltransferase